# Malonyl CoA-acyl carrier protein transacylase (fabD, b1092, UniProt P0AAI9); also called MCT

Organism: Escherichia coli K-12 MG1655
EC: 2.3.1.39
General function: Involved in transferase activity
Specific function: Malonyl-CoA + [acyl-carrier-protein] = CoA + malonyl-[acyl-carrier-protein]

## Reactions
Malonyl-CoA + Acyl-carrier protein <=> Coenzyme A + Malonyl-[acyl-carrier protein]
Malonyl-CoA + a holo-[acyl-carrier protein]  => Coenzyme A + a malonyl-[acp]
Malonyl-CoA + a holo-[acyl-carrier protein] => Coenzyme A + a malonyl-[acp]
acyl carrier protein + Malonyl-CoA <=> Coenzyme A + Malonyl-[acyl-carrier protein]

## Metabolites
Coenzyme A; Malonyl-CoA; Myristic acid; Palmitoleic acid; Stearic acid; Vaccenic acid

## Gene Ontology
Function: acyltransferase activity; binding; catalytic activity; fatty acid synthase activity; transferase activity; transferase activity, transferring acyl groups; transferase activity, transferring acyl groups other than amino-acyl groups; [acyl-carrier-protein] S-malonyltransferase activity
Process: carboxylic acid metabolic process; cellular metabolic process; fatty acid biosynthetic process; fatty acid metabolic process; metabolic process; monocarboxylic acid metabolic process; organic acid metabolic process; oxoacid metabolic process

## References
PMID 9278503, PMID 7700236, PMID 16738553, PMID 9298646, PMID 1339356, PMID 8905232, PMID 1556094, PMID 7768883, PMID 1314802